Reaction: H+ + NADPH + O2 + 10-Deoxysarpagine <-> H2O + NADP+ + Sarpagine (SABIO-RK)
Pathways: Biosynthesis of secondary metabolites; Indole alkaloid biosynthesis
KEGG Reaction: R05828